MNXR133197: reaction in the MetaNetX namespace

Reaction: acetylpyruvate = 2-Oxo-3-pentynoate + H2O
Mass and charge balanced.
Compounds:
- acetylpyruvate (MNXM1369321; chebi:15360), C5H5O4, charge -1, SMILES CC(=O)CC(=O)C(=O)[O-]
- 2-Oxo-3-pentynoate (MNXM165998; sabiorkM:21130), C5H3O3, charge -1, SMILES CC#CC(=O)C(=O)[O-]
- H2O (WATER; mnx:WATER), H2O, charge 0, SMILES [H]O[H]
EC numbers: 3.8.1

The same reaction in each source database:
- SABIO-RK 7110: H2O + 2-Oxo-3-pentynoate = Acetylpyruvate
